Pathway figure: Schematic representation of the L-rhamnose metabolic pathway in Schefferomyces Stipitis (a) and in Aspergillus niger (b)
Paper: In vivo functional analysis of L-rhamnose metabolic pathway in Aspergillus niger: a tool to identify the potential inducer of RhaR. Claire Khosravi, et al. BMC Microbiol. 2017;17:214. PMC5674754, Fig. 1

Caption: Schematic representation of the L-rhamnose metabolic pathway in Schefferomyces Stipitis (a) and in Aspergillus niger (b). Orientation of the genes in the gene cluster in S.stipitis and A. niger (c)(LraA = L-rhamnose-1-dehydrogenase, LraB = L-rhamnono-γ-lactonase, LraC = L-rhamnonate dehydratase, LraD = L-2-keto-3-deoxyrhamnonate aldolase (L-KDR aldolase).
